Myoclonic dystonia
Organism: Homo sapiens
Source: DisGeNet, disease

Members (4):
- DRD2, KCTD17, SGCE, TOR1A